A KEGG ortholog group

Pathways:
Aminoacyl-tRNA biosynthesis (map00970)

Functional classification:
KEGG Orthology (KO) > Brite Hierarchies > RNA family > Non-coding RNAs
Non-coding RNAs > Transfer RNA

The ortholog described above: tRNA Arg
KEGG ortholog K14219
Symbol: tRNA-Arg

Genes in model organisms:
Homo sapiens (human): TRR-TCT5-1, TRR-TCG5-1, TRR-CCT1-1, TRR-CCG1-2, TRR-ACG2-3, TRR-ACG2-1, TRR-TCT3-1, TRR-TCT3-2, TRR-TCT1-1, TRR-TCT4-1, TRR-ACG2-2, TRR-CCT3-1, TRR-CCG1-3, TRR-CCT2-1, TRR-ACG1-3, TRR-TCG1-1, TRR-CCG1-1, TRR-TCG3-1, TRR-ACG1-1, TRR-CCT4-1, TRR-TCG2-1, TRR-ACG2-4, MT-TR, TRR-TCT2-1, TRR-ACG1-2, TRR-TCG4-1, TRR-CCG2-1
Mus musculus (house mouse): mt-Tr
Drosophila melanogaster (fruit fly): trnR
Caenorhabditis elegans (nematode): C03A3.8, C14F11.16, C15C6.5, C18A11.13, C28A5.11, C28A5.12, F08G5.18, F09B9.7, F12D9.18, F13G11.145, F28H6.9, F29C4.12, F33D11.15, F35H8.10, F41D9.15, F41D9.6, F42G10.4, F47G6.6, K01A12.9, K03E6.8, T01C1.9, T06H11.17, T06H11.18, Y46G5A.45, Y92H12A.8
Saccharomyces cerevisiae (budding yeast): YNCB0015W, YNCD0011W, YNCD0013C, YNCE0010W, YNCE0028C, YNCG0017W, YNCG0032W, YNCG0038C, YNCJ0008W, YNCJ0011W, YNCJ0014C, HSX1, YNCK0006C, YNCK0017W, YNCL0007W, TRR4, YNCM0004C, YNCM0033C, YNCO0012C, tR(ACG)Q2, tR(UCU)Q1
Arabidopsis thaliana (thale cress): AT1G11030, AT1G13010, AT1G16450, AT1G36350, AT1G49690, AT1G52350, AT1G61020, AT1G79240, AT1G79980, AT2G22280, AT2G24380, AT2G25400, AT2G36600, AT2G42970, AT2G45020, AT3G04525, AT3G09505, AT3G10035, AT3G11285, AT3G12585, AT3G19235, AT3G20655, AT4G31075, AT4G31265, AT4G32265, AT4G34035, AT4G34415, AT4G39865, AT5G02615, AT5G03775, AT5G05795, AT5G10235, AT5G10525, AT5G35605, AT5G65015, AT5G65535, trnR
Escherichia coli K-12 MG1655: argU, argW, argQ, argZ, argY, argV, argX
Bacillus subtilis subsp. subtilis 168: trnJ-Arg, trnI-Arg, trnB-Arg, trnE-Arg, trnQ-Arg, trnSL-Arg2, trnSL-Arg1
Rattus norvegicus (rat): Trnr
Danio rerio (zebrafish): mt-tr
Schizosaccharomyces pombe (fission yeast): SPOM_SPCTRNAARG.08, SPOM_SPCTRNAARG.09, SPOM_SPCTRNAARG.10, SPOM_SPCTRNAARG.11, SPOM_SPCTRNAARG.12, SPOM_SPCTRNAARG.13, SPOM_SPBTRNAARG.04, SPOM_SPBTRNAARG.07, SPOM_SPBTRNAARG.05, SPOM_SPATRNAARG.02, SPOM_SPATRNAARG.01, SPOM_SPATRNAARG.03, SPBTRNAASP.03, ScpofMt17, ScpofMt33
Oryza sativa japonica (Japanese rice): OrsajCt136, OrsajCt151, OrsajCt155, trnR
Mycobacterium tuberculosis H37Rv: argT, argV, argW, argU
Pseudomonas aeruginosa PAO1: PA0263.1, PA0905.2, PA0905.3, PA1796.1, PA3368.1, PA4581.1
Synechocystis sp. PCC 6803: trnR-ACG, trnR-CCG, trnR-CCU, trnR-UCU
